Reaction: albendazole,[reduced NADPH---hemoprotein reductase]:oxygen oxidoreductase (sulfoxide-forming)
KEGG reaction R12068

Equation
Albendazole + [Reduced NADPH---hemoprotein reductase] + Oxygen <=> Albendazole S-oxide + [Oxidized NADPH---hemoprotein reductase] + H2O

Compounds
  H2O (C00001, H2O)
  Oxygen (C00007, O2)
  Albendazole (C01779, C12H15N3O2S)
  Albendazole S-oxide (C02809, C12H15N3O3S)
  [Reduced NADPH---hemoprotein reductase] (C03024)
  [Oxidized NADPH---hemoprotein reductase] (C03161)

Substrate-product pairs
  Albendazole / Albendazole S-oxide (RC00984)

Enzymes
  albendazole monooxygenase (sulfoxide-forming) (EC 1.14.14.73)

Cross-references
  RHEA: 55927 55931
